DHFRP2 (Homo sapiens): relations recorded in Comparative Toxicogenomics Database

DHFRP2 is affected by palbociclib [PMID 22869556]; temozolomide [PMID 31758290].